References for The Voltage-driven Flipping Zwitterionic Artificial Channel (VF-ZAC) Family (TC 2.B.61)
============================================================

Yan, Z.J., Y.W. Li, M. Yang, Y.H. Fu, R. Wen, W. Wang, Z.T. Li, Y. Zhang, and J.L. Hou. (2021). Voltage-Driven Flipping of Zwitterionic Artificial Channels in Lipid Bilayers to Rectify Ion Transport. J. Am. Chem. Soc. 143: 11332-11336.